Trex1 (MGI:MGI:1328317)
GO-CAM causal activity model. Organism: Mus musculus.

Annotated activities:
- Trex1 has 3'-5' exonuclease activity [PMID 15254239]
- Trex1 has DNA binding [PMID 20871604]
- Trex1 has DNA binding, bending [PMID 25848017]
- Trex1 has DNA exonuclease activity [PMID 25848017]
- Trex1 has MutLalpha complex binding [PMID 16713580]
- Trex1 has MutSalpha complex binding [PMID 16713580]
- Trex1 has WW domain binding [PMID 17355961]
- Trex1 has adenyl deoxyribonucleotide binding [PMID 17293595]
- Trex1 has double-stranded DNA binding [PMID 25848017]
- Trex1 has identical protein binding; input Trex1 [PMID 17293595]
- Trex1 has magnesium ion binding [PMID 25848017]
- Trex1 acts causally upstream of or within interferon-alpha production [PMID 24218451]
- Trex1 acts causally upstream of or within cellular response to hydroxyurea [PMID 18045533]
- Trex1 acts causally upstream of or within macrophage activation involved in immune response [PMID 24218451]
- Trex1 acts causally upstream of or within inflammatory response to antigenic stimulus [PMID 24218451]
- Trex1 acts causally upstream of or within apoptotic cell clearance [PMID 24218451]
- Trex1 acts causally upstream of or within DNA damage response [PMID 20511593]
- Trex1 acts causally upstream of or within cellular response to UV [PMID 20511593]
- Trex1 acts causally upstream of or within DNA damage checkpoint signaling [PMID 18045533]
- Trex1 acts causally upstream of or within DNA catabolic process [PMID 18724932]
- Trex1 acts causally upstream of or within heart morphogenesis [PMID 15254239]
- Trex1 acts causally upstream of or within regulation of catalytic activity [PMID 23160154]
- Trex1 acts causally upstream of or within DNA modification [PMID 24205360]
- Trex1 acts causally upstream of or within regulation of fatty acid metabolic process [PMID 28069950]
- Trex1 acts causally upstream of or within regulation of gene expression [PMID 23160154]
- Trex1 acts causally upstream of or within regulation of lysosome organization [PMID 23160154]
- Trex1 acts causally upstream of or within activation of immune response [PMID 18045533]
- Trex1 acts causally upstream of or within atrial cardiac muscle tissue development [PMID 15254239]
- Trex1 acts causally upstream of or within regulation of innate immune response [PMID 26320659]
- Trex1 acts causally upstream of or within cellular response to gamma radiation [PMID 18045533]
- Trex1 acts causally upstream of or within DNA synthesis involved in UV-damage excision repair [PMID 23993650]
- Trex1 acts causally upstream of or within immune response [PMID 28835460]
- Trex1 acts causally upstream of or within regulation of metabolic process [PMID 28069950]
- Trex1 acts causally upstream of or within immune response in brain or nervous system [PMID 24218451]
- Trex1 acts causally upstream of or within determination of adult lifespan [PMID 28069950]
- Trex1 acts causally upstream of or within response to UV [PMID 28351661]
- Trex1 acts causally upstream of or within DNA replication [PMID 20511593]
- Trex1 acts causally upstream of or within generation of precursor metabolites and energy [PMID 28069950]
- Trex1 acts causally upstream of or within G2 phase [PMID 18045533]
- Trex1 acts causally upstream of or within negative regulation of type I interferon-mediated signaling pathway [PMID 18724932]
- Trex1 acts causally upstream of or within immunoglobulin production involved in immunoglobulin-mediated immune response [PMID 25848017]
- Trex1 acts causally upstream of or within establishment of protein localization [PMID 23160154]
- Trex1 acts causally upstream of or within regulation of tumor necrosis factor production [PMID 24218451]
- Trex1 acts causally upstream of or within regulation of immunoglobulin production [PMID 26371324]
- Trex1 acts causally upstream of or within defense response to virus [PMID 23160154]
- Trex1 acts causally upstream of or within regulation of lipid biosynthetic process [PMID 28069950]
- Trex1 acts causally upstream of or within type I interferon-mediated signaling pathway [PMID 28351661]
- Trex1 acts causally upstream of or within regulation of inflammatory response [PMID 28069950]
- Trex1 acts causally upstream of or within kidney development [PMID 25848017]
- Trex1 acts causally upstream of or within regulation of glycolytic process [PMID 28069950]
- Trex1 acts causally upstream of or within lymphoid progenitor cell differentiation [PMID 25848017]
- Trex1 acts causally upstream of or within blood vessel development [PMID 25848017]
- Trex1 acts causally upstream of or within T cell antigen processing and presentation [PMID 24218451]
- Trex1 acts causally upstream of or within regulation of T cell activation [PMID 26371324]
- Trex1 acts causally upstream of or within cellular response to oxidative stress [PMID 23993650]
- Trex1 acts causally upstream of or within regulation of type I interferon production [PMID 24154727]
- Trex1 acts causally upstream of or within adaptive immune response [PMID 25848017]
- Trex1 acts causally upstream of or within cellular response to type I interferon [PMID 28835460]
- Trex1 acts causally upstream of or within regulation of cellular respiration [PMID 28069950]
- Trex1 acts causally upstream of or within regulation of protein complex stability [PMID 26320659]
- Trex1 acts causally upstream of or within cellular response to reactive oxygen species [PMID 23993650]
- Trex1 acts causally upstream of or within inflammatory response [PMID 25848017]
- Trex1 acts causally upstream of or within obsolete cellular response to organic substance [PMID 28351661]
- Trex1 acts causally upstream of or within organ or tissue specific immune response [PMID 24218451]
- Trex1 acts causally upstream of or within cellular response to interferon-beta [PMID 19158679]
- Trex1 acts causally upstream of or within innate immune response [PMID 23160154]
- Trex1 acts causally upstream of or within glycoprotein biosynthetic process [PMID 24218451]
- Trex1 acts causally upstream of or within retrotransposition [PMID 28835460]
- Trex1 acts causally upstream of or within heart process [PMID 15254239]
- Trex1 acts causally upstream of or within immune complex formation [PMID 25848017]
- Trex1 acts causally upstream of or within mitotic G1 DNA damage checkpoint signaling [PMID 18045533]
- Trex1 acts causally upstream of or within protein stabilization [PMID 26320659]
- Trex1 has protein binding; input Canx [PMID 18724932]
- Trex1 has single-stranded DNA binding [PMID 17293595]
Other statements:
- Trex1 (located in cytoplasm) [PMID 17355961]
- Trex1 (located in cytosol) [PMID 28351661]
- Trex1 (located in endoplasmic reticulum) [PMID 18724932]
- Trex1 (located in nuclear replication fork) [PMID 18045533]
- Trex1 (located in nucleus) [PMID 18045533]
- Trex1 (part of oligosaccharyltransferase complex) [PMID 26320659]
- Trex1 (part of protein-DNA complex) [PMID 25848017]